Curated chemical-gene interactions, Comparative Toxicogenomics Database (part 2 of 21)
Organism: Rattus norvegicus

- Msl1, Msrb1, Mtarc2, Mthfd2l, Mvp, Myl3, Myo1f, Myo7a, N4bp2l2, N4bp3, Naa25, Naa60, Nae1, Napepld, Nbl1, Ncam2, Nck2, Ncln, Ncoa2, Ndufa11, Ndufaf4, Ndufb6, Necab1, Neto2, Neurl2, Neurl4, Nfkbie, Nifk, Nkapl, Nkx6-3, Nmbr, Notch1, Nprl3, Nr1d1, Nsl1, Nsmf, Ntm, Nup54, Nupr1, Oas2, Oaz1, Odf2l, Olfm1, Olfm2, Olr1057, Olr1096, Oprk1, Optc, Or10h1d, Or10p1, Or10u3, Or10u3b, Or11m3, Or13a18, Or13a27e, Or13c7, Or13c7c, Or13c7e, Or1a1, Or1ad8, Or1f19e, Or1f20, Or1f20b, Or1f20e, Or1f27, Or1f28, Or1f30, Or1f31, Or1f33, Or1f34, Or1j13c, Or1x2, Or1x2c, Or2c1, Or2v1, Or2y1, Or2y16, Or2y1c, Or2y1e, Or2y1i, Or4a66, Or4a72, Or4c15, Or4f61b, Or4k48b, Or4k77, Or51a7, Or51ah3, Or51f1f, Or51f4, Or51k2, Or51v8, Or52ab2b, Or52d3, Or52e18, Or52e7, Or52z1, Or52z12, Or56b6b, Or5c1, Or5i1, Or5k14, Or5m3, Or5p68, Or6c208, Or6c208b, Or6c211, Or6c33, Or6c33b, Or6c68, Or6c6b, Or6c6f, Or6c88, Or6f1, Or7a35, Or7a37, Or7a39, Or8j3, Or8k20, Or8k23, Or9k2, Or9k7, Or9r3c, Ovol1, P4ha1, Pacrg, Paqr3, Pax5, Pax8, Paxx, Pcdha10, Pcdha5, Pcdha6, Pcdha8, Pcdhga2, Pcif1, Pcmt1, Pcp2, Pde7b, Pex11b, Pex11g, Pex3, Phf19, Phyhd1, Pierce1, Pigq, Pik3ap1, Pkdrej, Pla2g10, Plbd1 (PMID 22457795)
- Pmel, Pon3, Pou5f1, Ppargc1a, Ppbp, Ppef2, Prc1, Prex2, Prg3, Prm3, Oprpn, Prss34, Prss57, Psmc2, Pspn, Ptgds, Ptges, Ptpn18, Pym1, Qars1, Qsox2, Rab2a, Rab5b, Rabl6, Rasgef1c, Rbm47, Rbms2, Rbpj, Retn, Rfc3, C9orf72, Rhbdf1, Rhoa, Rhot2, Rig1, Rmc1, Rnasek, Rnf222, Rnf225, Rnf38, Rock1, Rpl9, Rpp25l, Rps15, Rpusd2, Rragd, Rras, Rras2, Rrs1, Rsl1d1, Rufy3, Rundc3b, Rwdd2b, S100a7a, S1pr4, Samsn1, Saxo5, Sbno2, Sbp, Scarb2, Scgb3a1, Sdha, Sdr16c5, Sdr16c6, Sec31a, Sec61g-ps8, Sema3a, Sema3d, Sema4f, Sema6c, Serpinb11, Serpinb13, Serpinb7, Sh3tc1, Shc2, Shh, Skp2, Slc26a1, Slc26a5, Slc26a7, Slc35a1, Slc35d3, Slc4a2, Smim22, Smim23, Smim8, Smr3a, Smr3b, Smu1, Snapc2, Snapc4, Sod1, Sorbs2, Sparcl1, Spats2l, Spdl1, Speg, Spmip9, Spp1, Spryd4, St8sia3, Stap1, Stat2, Steap1, Steap2, Steap3, Steap4, Stk32b, Stra6l, Stxbp2, Sulf1, Sult1b1, Sult1d1, Surf6, Syt3, Taf1d, Tbc1d2, Tbc1d7, Tbc1d9b, Tcp1, Tdrd7, Tgfbr3, Thoc6, Timeless, Timm29, Timm44, Tjp3, Tln1, Tmed4, Tmed9, Tmem115, Tmem184b, Tmem186, Tmem202, Tmem203, Tmem204, Tmem37, Tmem67, Tmprss11d, Tmt1b, Tnfaip1, Tnfrsf17, Tnp2, Tomm7, Topors, Traf2, Trappc14, Trappc5, Trim72, Trmt10b (PMID 22457795)
- Trpa1, Tsacc, Tsc1, Tstd2, Ttl, Tuba1a, Tuba8, Tvp23a, Ubap1, Ubl5, Ubxn6, Ugt2a1, Ugt2b7, Unc13b, Uqcc4, Uqcr11, Uso1, Usp14, Usp18, Uspl1, Vasn, Vcpip1, Veph1, Virma, Vmac, Vom1r59, Vom1r71, Vom2r5, Vom2r68, Vom2r69, Vom2r77, Vps28, Vstm2b, Vwa1, Vxn, Wdr18, Wdr47, Wdr86, Wipf1, Wiz, Wnt3a, Wwp1, Xkr4, Xpa, Xrcc2, Yipf2, Yipf7, Zap70, Zbtb48, Zc3hc1, Zdhhc12, Zfand2b, Zfp13, Zfp263, Zfp354a, Zfp472, Zfp605l1, Zfp94, Zfp521 (PMID 22457795)
- Apoe (PMID 30185694)

The compound affects the expression of mRNA:
- Abcb1a, Abcg5, Abhd2, Abhd3, Abhd5, Acot7, Ahnak, Aldh3b1, Aldob, Ampd3, Angptl4, Anxa2, Anxa3, Apoa1, Apol7bl1, Arfrp1, Atf3, Baat, Bcs1l, Btg3, C2cd4d, C8a, C8b, C8h11orf71, C9, Capg, Ccdc71l, Ccdc93, Ccn1, Ccn2, Ccng1, Cd14, Cd36, Cdkn1a, Cdr2, Ces2, Cfh, Cfi, Cgref1, Cib2, Clic1, Clu, Cnn3, Col18a1, Cps1, Csrnp1, Csrp1, Cst6, Ctse, Ctsl, Cxcl1, Cyb561d1, Cyp2c23, Cyp3a9, Cyp4b1, Dcbld2, Ddc, Dhrs7, Dnaja4, Dnajc18, Dram1, Dusp1, Emp1, Emp2, Endod1, Ethe1, Exoc7, Fabp1, Fads3, Fetub, Fkbp5, Fmo5, Foxq1, G6pc1, Gadd45a, Gadd45g, Gbp2, Gch1, Gde1, Gdf15, Ghr, Glipr1, Gmfb, Gmfg, Gmppb, Gng12, Gpr107, Grhl1, Gsdmd, Hdc, Hddc3, Ifrd1, Igsf23, Itih3, Jun, Kdelr3, Klf5, Lcn2, Lgals3, Lgals4, Lipc, Lrrfip1, Ly6i, Mad2l2, Maff, Mdm2, Mllt11, Mob1a, Mt2, Mug1, Mx2, Myadm, Myo1g, Nabp1, Ndrg1, Nedd9, Ninj1, Nrg1, Nucb2, Oat, P2ry2, Patj, Pex19, Piga, Pik3c2g, Plat, Plekho1, Plg, Pmm1, Pon3, Proc, Procr, Pth1r, Ptrh1, Pvr, Pzp2, Riok3, Rnd1, S100a10, S100a11, S100a6, S100g, Sat1, Scarb2, Selenop, Selenow, Sema3b, Sema3c, Sephs1, Serpina1 (PMID 22110744)
- Serpind1, Sgca, Slc2a2, Slc30a1, Slc30a2, Slc39a10, Slc39a4, Slc3a2, Slc41a2, Sncg, Sult6b2, Tat, Tinagl1, Tinf2, Tmem140, Tmem245, Tmsb10, Tnfrsf12a, Tnfrsf21, Trib3, Trim16, Trim24, Trim26, Trim6, Tspan17, Tubb2a, Slc22a28, Vtn, Wars1, Wipi2, Zfand2a, Zfand2b, Zwint, Zyx (PMID 22110744)
- Bcl2l1, Ctcf, E2f6, Ep300, Larp7, Max, Maz, Mir101a, Mir10a, Mir132, Mir151, Mir188, Mir1896, Mir193a, Mir1949, Mir199a2, Mir210, Mir23a, Mir27a, Mir27b, Mir30d, Mir328, Mir381, Mir452, Mir490, Mir494, Mir5132, Mir532, Mir615, Snora58, Stat1 (PMID 35525383)
- Bmal1, Clock, Cry2, Hmox2, Sod1, Sod2 (PMID 21442002)
- Gpx1, Gsr, Nos1, Per1, Per2 (PMID 20107868)
- Acox1, DNMT1A, Dnmt3a (PMID 22957049)
- Bdnf, Slc30a3, Slc39a6 (PMID 29548726)
- Lhb, Prl, Tshb (PMID 23085516)
- Hmox1, Nos2 (PMID 16948784)
- Ahr (PMID 22127542)
- C3 (PMID 19703529)
- Casp9 (PMID 15842833)
- Cxcl9 (PMID 25993096)
- Dld (PMID 18636176)
- Mt1a (PMID 15795064)
- Slc30a4 (PMID 25653005)
- Tp53 (PMID 10647914)

The compound results in decreased expression of protein:
- Ak1, Akr1a1, Cpt2, Dld, Erp29, Etfdh, Gars1, Hspd1, Krt10, Mthfd2, Pcbp1, Pebp1, Phgdh, Pmpca, Prdx3, Ran, Rbm3, Sucla2, Tkt, Trap1, Tufm (PMID 21699967)
- Apoa1, Blvrb, Ddt, Ech1, Etfa, Phb1 (PMID 22081424)
- Slc22a1, Slc22a2, Slc22a6, Slc22a8, Slc5a1, Slc5a2 (PMID 25588984)
- Cdh1, Cdh2, Ctnnb1, Ocln, Tjp1 (PMID 15618353)
- Ache, Bcl2, Chat, Prkcb (PMID 27389774)
- Cat, Gpx1, Sod1, Sod2 (PMID 17098586)
- Cyp11a1, Prkaca, Prkca, Star (PMID 25981801)
- Dnmt1, Dnmt3b, E2f1, Sp1 (PMID 33865896)
- Ccna2, Ccnb1, Cdk1 (PMID 16730872)
- Dlg4, Grin1, Grin2a (PMID 37460789)
- Lef1, Runx2, Wnt3a (PMID 30917596)
- Ppargc1a, Ppargc1b, Sirt1 (PMID 36493885)
- Birc2, Birc3 (PMID 16478757)
- Casp3, Casp8 (PMID 22457795)
- Epo, Slc40a1 (PMID 21540277)
- Esr2, Pcna (PMID 20186393)
- Fshb, Lhb (PMID 18972399)
- G6pd, Gsr (PMID 19063931)
- Gclc, Nqo1 (PMID 31496657)
- Hmox1, Smad7 (PMID 28992620)
- Kit, Kitlg (PMID 24462979)
- Nfe2l2, Nfkbia (PMID 37002251)
- Plcb2, Plin2 (PMID 32892022)
- Ppp2r1b, Ppp5c (PMID 18703135)
- Adipoq (PMID 39701214)
- Agtr2 (PMID 37972751)
- Alb (PMID 24168039)
- Alox15 (PMID 34405727)
- Ar (PMID 17066326)
- Atp1a1 (PMID 10506578)
- Bdnf (PMID 32392679)
- Bglap (PMID 22708652)
- Casp12 (PMID 31348969)
- Cyp17a1 (PMID 29214744)
- Gfap (PMID 20829427)
- Ifng (PMID 24954678)
- Il2ra (PMID 25446329)
- Keap1 (PMID 35122928)
- Mbp (PMID 23680456)
- Mki67 (PMID 30506660)
- Nos3 (PMID 18155860)
- Pten (PMID 21195169)
- Scarb1 (PMID 37967787)
- Senp3 (PMID 28747609)
- Slc9a3 (PMID 15781297)
- Sqstm1 (PMID 29218509)
- Tesmin (PMID 21664405)
- Tnfrsf11b (PMID 23726800)

The compound results in increased expression of protein:
- Atp5f1a, Atp5f1b, Gsta4, Gstp1, Hspe1, Pebp1, Pfdn1, Prdx1, Taldo1 (PMID 21699967)
- Cyba, Ncf1, Ncf2, Ncf4, Prkaa1, Rac1 (PMID 21195169)
- Acta2, Fn1, Tgfb1, Tgfbr1, Vim (PMID 28992620)
- Casp8, Mlkl, Ripk1, Ripk3, Tlr4 (PMID 37002251)
- Atf6, Ddit3, Hspa5, Xbp1 (PMID 30973085)
- Atg7, Becn1, Bnip3, Foxo3 (PMID 33127495)
- Cdkn2a, Prkn, Pink1, Ucp2 (PMID 37451666)
- A2m, Cdc42, Ctsl (PMID 15618353)
- Alb, Spp1, Vegfa (PMID 26815315)
- Ang2, Ggt1, Pth1r (PMID 23750309)
- Casp3, Faslg, Nos2 (PMID 21819444)
- Dnajb1, Hspa1a, Hspb1 (PMID 16729991)
- Slc2a4, Lep, Nfe2l2 (PMID 39701214)
- Il10, Il1b, Il6 (PMID 24954678)
- Ace, Nox1 (PMID 32738273)
- Ahr, Pgr (PMID 22127542)
- Aifm1, Bcl2l11 (PMID 28457857)
- Casp9, Cycs (PMID 27803291)
- Ccnd1, Esr1 (PMID 24236210)
- Cdkn1a, Cdkn1b (PMID 16730872)
- Cst3, Il18 (PMID 28759707)
- Cyp11a1, Star (PMID 32892022)
- Got1, Gpt (PMID 17098586)
- H2ax, Tnf (PMID 22457795)
- Jun, Myc (PMID 15551354)
- Mki67, Pcna (PMID 22081424)
- Nkx2-2, Pax6 (PMID 30506660)
- Ptgs2, Sod1 (PMID 22898625)
- Atp1a1 (PMID 15781297)
- Bad (PMID 23717155)
- Bax (PMID 27389774)
- Clu (PMID 24200859)
- Cxcl1 (PMID 9707512)
- Havcr1 (PMID 19371613)
- Hmox1 (PMID 15582353)
- Hspa2 (PMID 22359436)
- Ins1 (PMID 33453195)
- Keap1 (PMID 31496657)
- Maf (PMID 35122928)
- Mt1a (PMID 15249216)
- Mt2 (PMID 17443291)
- Nr3c1 (PMID 37972751)
- Pparg (PMID 28283887)
- Pth (PMID 22708652)
- Rela (PMID 34405727)
- Selenop (PMID 25975991)
- Sod2 (PMID 23099337)
- Sqstm1 (PMID 31650140)
- Srd5a1 (PMID 29214744)
- Syngap1 (PMID 37460789)
- Tcf4 (PMID 20459685)
- Tf (PMID 21549428)
- Tnfsf11 (PMID 23726800)
- Tp53 (PMID 16600092)
- Wap (PMID 12858169)

The compound affects the methylation of promoter:
- Abca7, Akap8l, Bfar, Ccng2, Cdh16, Cga, Clock, Defa6, Dmp1, Dnajc9, Gaa, Gabrb2, Garin3, Hoxb9, Itga7, Leprot, Lmbrd2, Maco1, Map7, Miga2, Mos, Mrpl1, Mtarc2, Noc4l, Nphs1, Odam, Oplah, Or1ad6, Or2y13, Or2y1d, Or52e51, Or52n1b, Or6c76b, Or6k4, Phpt1, Plag1, Ppm1g, Ptpn20, Rgs16, Rxfp2, Stard13, Tcirg1, Trmt10a, Tuba8, Ubl4a, Vom2r44, Vom2r71, Xab2, Zdhhc14, Zfp655, Znrf4 (PMID 22457795)
- Gsr (PMID 22957049)

The compound results in increased phosphorylation of protein:
- Eif4ebp1, Map2k3, Map2k4, Map2k6, Map3k5, Mapk1, Mapk3, Mapk8, Mtor, Rps6kb1 (PMID 18021293)
- Akt1, Camk2a, Egfr, Myl9, Src (PMID 19233221)
- Akt2, Creb1, Jun (PMID 36928142)
- Hsf1, Mapkapk2, Mbp (PMID 9822662)
- Map2k1, Map2k2, Mapk14 (PMID 18703135)
- Atm, H2ax (PMID 37451666)
- Igf1r, Tsc2 (PMID 21195169)
- Nfkbia, Rela (PMID 35122928)
- Smad2, Smad3 (PMID 28992620)
- Akt3 (PMID 26046303)
- Eif2ak3 (PMID 33127495)
- Eif2s1 (PMID 30973085)
- Lipe (PMID 32892022)
- Mapk10 (PMID 27389774)
- Mapk9 (PMID 23876460)
- Rps6 (PMID 21544200)

The compound results in increased activity of protein:
- Ache, Ada, Bche, Mpo (PMID 25064450)
- Casp3, Casp7, Casp9 (PMID 16478757)
- Mapk1, Mapk3, Mapk8 (PMID 10637132)
- Mmp2, Mmp9 (PMID 20826145)
- Cat (PMID 17873360)
- Cycs (PMID 30973085)
- G6pd (PMID 12717738)
- Ggt1 (PMID 23961183)
- Gpt (PMID 22356231)
- Gpx1 (PMID 27599793)
- Gsr (PMID 21911053)
- Nfe2l2 (PMID 19682480)
- Tert (PMID 21181359)
- Tp53 (PMID 16730872)

The compound results in decreased activity of protein:
- Cat, Sod1, Sod2 (PMID 12204541)
- Ache (PMID 15304303)
- Alpl (PMID 31809235)
- Chrm1 (PMID 27377441)
- Chuk (PMID 16478757)
- G6pd (PMID 15454312)
- Gpx1 (PMID 37967787)
- Gsr (PMID 16962696)
- Hif1a (PMID 30177602)
- Ldhc (PMID 21664405)
- Lpl (PMID 18329778)
- Sord (PMID 18972399)

The compound affects the expression of protein:
- Gh1, Pomc, Tshb (PMID 20652474)
- Acox1, Gsr (PMID 22957049)
- Mapk1, Mapk3 (PMID 17159273)
- Dnmt3a (PMID 33865896)
- Prdx2 (PMID 21699967)
- Prl (PMID 23085516)

The compound results in decreased phosphorylation of protein:
- Akt2, Akt3, Camk2a, Creb1 (PMID 37460789)
- Mapk1, Mapk3 (PMID 25981801)
- Akt1 (PMID 31433112)
- Gsk3b (PMID 31809235)
- Nfkbia (PMID 16478757)
- Prkaa1 (PMID 21195169)

The compound results in increased expression of:
- Gstp1, Hmox1, Mt1a, Slc40a1 (PMID 17483498)
- ABCB1 (PMID 10636889)
- Bcl2 (PMID 11170127)
- Mt2 (PMID 20096345)
- Tgfb1 (PMID 22457795)
- Tnf (PMID 19150641)

The compound affects the localization of protein:
- Ctnna1, Ctnnb1, Tcf4 (PMID 20459685)
- Hdac6, Vcp (PMID 18261755)
- Aco1 (PMID 25106854)
- Aifm1 (PMID 16597613)
- Bax (PMID 19523979)
- Nfe2l2 (PMID 28992620)

The compound results in increased secretion of protein:
- Got1, Gpt, Il6, Lep, Tnf (PMID 38284084)
- Aifm1 (PMID 16809017)
- Alpl (PMID 37002251)
- Il1a (PMID 7536360)
- Timp1 (PMID 26815315)

The compound results in increased cleavage of protein:
- Casp7, Casp9 (PMID 23405080)
- Casp12 (PMID 30973085)
- Casp3 (PMID 16809017)
- Cdh2 (PMID 23876460)
- Parp1 (PMID 21544200)
- Sp1 (PMID 12499119)

The compound affects the expression of:
- Bmal1, Clock, Cry1, Cry2, Per1, Per2 (PMID 23085516)

The compound results in increased export of protein:
- Cst3, Havcr1, Lcn2, Ntn1, Spp1, Timp1 (PMID 29421648)

The compound affects the activity of protein:
- Gpx2, Gpx5, Gsr (PMID 16865233)
- Ahr (PMID 23135549)
- Cat (PMID 16158394)

The compound results in increased expression of protein modified form:
- Casp3, Casp7, Casp9, Parp1 (PMID 31348969)
- Tnfsf11 (PMID 25656917)

The compound results in decreased secretion of protein:
- Adipoq (PMID 38284084)
- Bglap (PMID 31809235)
- Ins1 (PMID 23405080)

The compound results in decreased cleavage of protein:
- Casp3, Casp8 (PMID 22457795)

The compound results in increased expression of protein alternative form:
- Esr1 (PMID 24236210)
- Map1lc3b (PMID 21325019)

The compound results in increased acetylation of protein:
- Sod2 (PMID 37451666)
- Tp53 (PMID 36493885)

The compound affects the localization of protein modified form:
- Casp3 (PMID 22457795)

The compound results in increased splicing of mRNA:
- Esr1 (PMID 24236210)

The compound affects the secretion of protein:
- Lhb (PMID 15842833)

The compound results in decreased activity of:
- Lox (PMID 19879314)

The compound results in increased localization of protein:
- Nfe2l2 (PMID 31650140)

Interactions in context:
- Apigenin inhibits the reaction [the compound results in increased expression of A2M protein] (PMID 15618353)
- N(6),N(6)-dimethyladenine inhibits the reaction [the compound results in increased expression of A2M protein] (PMID 15618353)
- [the compound results in increased abundance of Cadmium] which results in decreased expression of A3GALT2 mRNA (PMID 39012411)
- 3-(4-methylphenylsulfonyl)-2-propenenitrile inhibits the reaction [the compound results in increased expression of ABCB1] (PMID 10636889)
- ABCB1 results in decreased susceptibility to the compound (PMID 10636889)
- Acetylcysteine inhibits the reaction [the compound results in increased expression of ABCB1] (PMID 10636889)
- the compound promotes the reaction [TCF4 protein binds to ABCB1 promoter] (PMID 20459685)
- Cyclosporine inhibits the reaction [ABCB1 results in decreased susceptibility to the compound] (PMID 10636889)
- pyrrolidine dithiocarbamic acid inhibits the reaction [the compound results in increased expression of ABCB1] (PMID 10636889)
- valspodar inhibits the reaction [ABCB1 results in decreased susceptibility to the compound] (PMID 10636889)
- Verapamil inhibits the reaction [ABCB1 results in decreased susceptibility to the compound] (PMID 10636889)
- [the compound results in increased abundance of Cadmium] which results in increased expression of ABCB11 mRNA (PMID 39012411)
- [the compound results in increased abundance of Cadmium] which results in decreased expression of ABCC8 mRNA (PMID 39012411)
- [the compound results in increased abundance of Cadmium] which results in decreased expression of ABHD18 mRNA (PMID 39012411)
- [the compound results in increased abundance of Cadmium] which results in decreased expression of ABLIM2 mRNA (PMID 39012411)
- [the compound results in increased abundance of Cadmium] which results in increased expression of ACAA1B mRNA (PMID 39012411)
- ACHE mRNA results in increased susceptibility to the compound (PMID 27377441)
- [lead chloride co-treated with the compound co-treated with Mercuric Chloride co-treated with sodium arsenite] results in increased activity of ACHE protein (PMID 36646412)
- protocatechuic acid inhibits the reaction [the compound results in increased activity of ACHE protein] (PMID 32392679)
- Quercetin inhibits the reaction [the compound results in decreased expression of ACHE mRNA] (PMID 27389774)
- Quercetin inhibits the reaction [the compound results in decreased expression of ACHE protein] (PMID 27389774)
- Quercetin inhibits the reaction [the compound results in increased activity of ACHE protein] (PMID 25064450)
- [zinc chloride co-treated with Sodium Selenite] inhibits the reaction [[lead chloride co-treated with the compound co-treated with Mercuric Chloride co-treated with sodium arsenite] results in increased activity of ACHE protein] (PMID 36646412)
- [the compound results in increased abundance of Cadmium] which results in increased expression of ACMSD mRNA (PMID 39012411)
- Butylated Hydroxyanisole inhibits the reaction [the compound affects the localization of ACO1 protein] (PMID 25106854)
- the compound promotes the reaction [ACO1 protein binds to ACO1 protein] (PMID 25106854)
- the compound results in decreased expression of and results in decreased activity of ACO1 protein (PMID 25106854)
- KN 93 inhibits the reaction [the compound affects the localization of ACO1 protein] (PMID 25106854)
- [the compound results in increased abundance of Cadmium] which results in increased expression of ACP5 protein (PMID 35772369)
- [the compound results in increased abundance of Cadmium] which results in increased expression of ACSL4 mRNA (PMID 34558789)
- MIR34A mRNA affects the reaction [[the compound results in increased abundance of Cadmium] which results in increased expression of ACSL4 mRNA] (PMID 34558789)
- Acetylcysteine inhibits the reaction [the compound results in increased expression of ACTA2 mRNA] (PMID 36493885)
- CAT inhibits the reaction [[sodium arsenite co-treated with the compound co-treated with lead acetate] results in increased expression of ACTA2 mRNA] (PMID 39722890)
- GCLC inhibits the reaction [[sodium arsenite co-treated with the compound co-treated with lead acetate] results in increased expression of ACTA2 mRNA] (PMID 39722890)
- Qing Ye Dan inhibits the reaction [the compound results in increased expression of ACTA2 protein] (PMID 28992620)
- [sodium arsenite co-treated with the compound co-treated with lead acetate] results in increased expression of ACTA2 protein (PMID 39722890)
- [the compound results in increased abundance of Cadmium] which results in increased expression of ACTN2 mRNA (PMID 39012411)
- [the compound results in increased abundance of Cadmium] which results in decreased expression of ACTN3 mRNA (PMID 39012411)
- [the compound results in increased abundance of Cadmium] which results in decreased expression of ACTR2 mRNA (PMID 39012411)
- [the compound results in increased abundance of Cadmium] which results in decreased expression of ACTRT3 mRNA (PMID 39012411)
- Quercetin inhibits the reaction [the compound results in increased activity of ADA protein] (PMID 25064450)
- [the compound results in increased abundance of Cadmium] which results in decreased expression of ADAM9 mRNA (PMID 39012411)
- [the compound results in increased abundance of Cadmium] which results in increased expression of ADAMTS12 mRNA (PMID 39012411)
- [the compound results in increased abundance of Cadmium] which results in increased expression of ADAMTS2 mRNA (PMID 39012411)
- [the compound results in increased abundance of Cadmium] which results in increased expression of ADD1 mRNA (PMID 39012411)
- [the compound results in increased abundance of Cadmium] which results in decreased expression of ADGRL2 mRNA (PMID 39012411)
- [the compound results in increased abundance of Cadmium] which results in decreased expression of ADH6A mRNA (PMID 39012411)
- [the compound results in increased abundance of Cadmium] which results in increased expression of ADHFE1 mRNA (PMID 39012411)
- Ascorbic Acid inhibits the reaction [the compound results in decreased secretion of ADIPOQ protein] (PMID 38284084)
- [the compound results in increased abundance of Cadmium] which results in decreased expression of ADIPOQ protein (PMID 38712533)
- Metformin inhibits the reaction [the compound results in decreased secretion of ADIPOQ protein] (PMID 38284084)
- taxifolin inhibits the reaction [the compound results in decreased secretion of ADIPOQ protein] (PMID 38284084)
- the compound inhibits the reaction [2-chloro-N(6)cyclopentyladenosine binds to ADORA1 protein] (PMID 10413299)
- the compound promotes the reaction [Dithionitrobenzoic Acid inhibits the reaction [2-chloro-N(6)cyclopentyladenosine binds to ADORA1 protein]] (PMID 10413299)
- Cysteine inhibits the reaction [the compound inhibits the reaction [2-chloro-N(6)cyclopentyladenosine binds to ADORA1 protein]] (PMID 10413299)
- Dithionitrobenzoic Acid promotes the reaction [the compound inhibits the reaction [2-chloro-N(6)cyclopentyladenosine binds to ADORA1 protein]] (PMID 10413299)
- [Dithiothreitol co-treated with the compound] inhibits the reaction [2-chloro-N(6)cyclopentyladenosine binds to ADORA1 protein] (PMID 10413299)
- Dithiothreitol inhibits the reaction [the compound inhibits the reaction [2-chloro-N(6)cyclopentyladenosine binds to ADORA1 protein]] (PMID 10413299)
- [the compound results in increased abundance of Cadmium] which results in decreased expression of ADRB1 mRNA (PMID 39012411)
- [the compound results in increased abundance of Cadmium] which results in decreased expression of AEBP1 mRNA (PMID 39012411)
- [the compound results in increased abundance of Cadmium] which results in increased expression of AFF4 mRNA (PMID 39012411)
- [the compound results in increased abundance of Cadmium] which results in decreased expression of AGAP1 mRNA (PMID 39012411)
- [the compound results in increased abundance of Cadmium] which results in decreased expression of AGAP3 mRNA (PMID 39012411)
- [the compound results in increased abundance of Cadmium] which results in decreased expression of AGPAT4 mRNA (PMID 39012411)
- [the compound results in increased abundance of Cadmium] which results in increased expression of AGR2 mRNA (PMID 39012411)
- Ascorbic Acid inhibits the reaction [the compound results in increased expression of AGTR1B mRNA] (PMID 38284084)
- Metformin inhibits the reaction [the compound results in increased expression of AGTR1B mRNA] (PMID 38284084)
- taxifolin inhibits the reaction [the compound results in increased expression of AGTR1B mRNA] (PMID 38284084)
- [the compound results in increased abundance of Cadmium] which results in increased expression of AGXT mRNA (PMID 39012411)
- 11-fluoro-7-(14,14,15,15-pentafluoro-6-methyl-10-thia-6-azapentadecyl)estra-1,3-5(10)-triene-3,17-diol affects the reaction [the compound affects the expression of AHR mRNA] (PMID 22127542)
- Estradiol affects the reaction [the compound affects the expression of AHR mRNA] (PMID 22127542)
- Estradiol inhibits the reaction [the compound results in increased expression of AHR protein] (PMID 22127542)
- [the compound results in increased abundance of Cadmium] which results in decreased expression of AIF1L mRNA (PMID 39012411)
- [the compound results in increased abundance of Cadmium] which results in increased expression of AKAP17A mRNA (PMID 39012411)
- [the compound results in increased abundance of Cadmium] which results in decreased expression of AKAP9 mRNA (PMID 39012411)
- [the compound results in increased abundance of Cadmium] which results in increased expression of AKR1B1 mRNA (PMID 39012411)
- [the compound results in increased abundance of Cadmium] which results in increased expression of AKR1B8 mRNA (PMID 39012411)
- [the compound results in increased abundance of Cadmium] which results in increased expression of AKR1C1 mRNA (PMID 39012411)
- [the compound results in increased abundance of Cadmium] which results in increased expression of AKR7A3 mRNA (PMID 29298499)
- 10-DEBC hydrochloride inhibits the reaction [the compound results in increased phosphorylation of AKT1 protein] (PMID 26046303)
- 1,2-bis(2-aminophenoxy)ethane N,N,N',N'-tetraacetic acid acetoxymethyl ester inhibits the reaction [[the compound results in increased abundance of Cadmium] which results in increased phosphorylation of AKT1 protein] (PMID 30794693)
- 1,2-bis(2-aminophenoxy)ethane N,N,N',N'-tetraacetic acid acetoxymethyl ester inhibits the reaction [the compound results in increased phosphorylation of and results in increased activity of AKT1 protein] (PMID 21544200)
- 2-(4-morpholinyl)-8-phenyl-4H-1-benzopyran-4-one inhibits the reaction [the compound results in increased phosphorylation of AKT1 protein] (PMID 19233221)
- 4-amino-5-(4-methylphenyl)-7-(tert-butyl)pyrazolo(3,4-d)pyrimidine inhibits the reaction [the compound results in increased phosphorylation of AKT1 protein] (PMID 19233221)
- 6-chloro-2,3,4,9-tetrahydro-1H-carbazole-1-carboxamide inhibits the reaction [Resveratrol inhibits the reaction [the compound results in decreased phosphorylation of AKT1 protein]] (PMID 31433112)
- Acetylcysteine inhibits the reaction [[the compound results in increased abundance of Cadmium] which results in increased phosphorylation of AKT1 protein] (PMID 30794693)
- Acetylcysteine inhibits the reaction [the compound results in increased phosphorylation of AKT1 protein] (PMID 21195169)
- [the compound results in increased abundance of Cadmium] which results in decreased phosphorylation of AKT1 protein (PMID 36868496)
- [the compound results in increased abundance of Cadmium] which results in increased phosphorylation of AKT1 protein (PMID 30794693, 32599263, 34767868)
- the compound results in increased phosphorylation of and results in increased activity of AKT1 protein (PMID 18021293, 21544200)
- CAMK2A mutant form inhibits the reaction [the compound results in increased phosphorylation of AKT1 protein] (PMID 21933187)
- CASR protein affects the reaction [[the compound results in increased abundance of Cadmium] which results in increased phosphorylation of AKT1 protein] (PMID 32599263)
- celastrol inhibits the reaction [the compound results in increased phosphorylation of AKT1 protein] (PMID 24111524)
- Egtazic Acid inhibits the reaction [the compound results in increased phosphorylation of and results in increased activity of AKT1 protein] (PMID 21544200)
- gamma-glutamylcysteine inhibits the reaction [[the compound results in increased abundance of Cadmium] which results in increased phosphorylation of AKT1 protein] (PMID 34767868)
- KN 93 inhibits the reaction [the compound results in increased phosphorylation of AKT1 protein] (PMID 19233221, 21933187)
- PTEN protein inhibits the reaction [the compound results in increased phosphorylation of AKT1 protein] (PMID 24111524, 26046303)
- PTEN protein promotes the reaction [10-DEBC hydrochloride inhibits the reaction [the compound results in increased phosphorylation of AKT1 protein]] (PMID 26046303)
- PTEN protein promotes the reaction [celastrol inhibits the reaction [the compound results in increased phosphorylation of AKT1 protein]] (PMID 24111524)
- Quercetin inhibits the reaction [the compound results in decreased phosphorylation of AKT1 protein] (PMID 37460789)
- Resveratrol inhibits the reaction [the compound results in decreased phosphorylation of AKT1 protein] (PMID 31433112)
- RTKI cpd inhibits the reaction [the compound results in increased phosphorylation of AKT1 protein] (PMID 19233221)
- Sirolimus inhibits the reaction [the compound results in increased phosphorylation of AKT1 protein] (PMID 26046303)
- Trifluoperazine inhibits the reaction [the compound results in increased phosphorylation of AKT1 protein] (PMID 19233221)
- Trifluoperazine inhibits the reaction [the compound results in increased phosphorylation of and results in increased activity of AKT1 protein] (PMID 21544200)
- Triiodothyronine inhibits the reaction [[the compound results in increased abundance of Cadmium] which results in decreased phosphorylation of AKT1 protein] (PMID 36868496)
- Wortmannin inhibits the reaction [the compound results in increased phosphorylation of AKT1 protein] (PMID 21195169)
- 10-DEBC hydrochloride inhibits the reaction [the compound results in increased phosphorylation of AKT2 protein] (PMID 26046303)
- 1,2-bis(2-aminophenoxy)ethane N,N,N',N'-tetraacetic acid acetoxymethyl ester inhibits the reaction [[the compound results in increased abundance of Cadmium] which results in increased phosphorylation of AKT2 protein] (PMID 30794693)
- Acetylcysteine inhibits the reaction [[the compound results in increased abundance of Cadmium] which results in increased phosphorylation of AKT2 protein] (PMID 30794693)
- [the compound results in increased abundance of Cadmium] which results in increased phosphorylation of AKT2 protein (PMID 30794693)
- PTEN protein promotes the reaction [10-DEBC hydrochloride inhibits the reaction [the compound results in increased phosphorylation of AKT2 protein]] (PMID 26046303)
- Quercetin inhibits the reaction [the compound results in decreased phosphorylation of AKT2 protein] (PMID 37460789)
- 10-DEBC hydrochloride inhibits the reaction [the compound results in increased phosphorylation of AKT3 protein] (PMID 26046303)
- 1,2-bis(2-aminophenoxy)ethane N,N,N',N'-tetraacetic acid acetoxymethyl ester inhibits the reaction [[the compound results in increased abundance of Cadmium] which results in increased phosphorylation of AKT3 protein] (PMID 30794693)
- Acetylcysteine inhibits the reaction [[the compound results in increased abundance of Cadmium] which results in increased phosphorylation of AKT3 protein] (PMID 30794693)
- [the compound results in increased abundance of Cadmium] which results in increased phosphorylation of AKT3 protein (PMID 30794693)
- PTEN protein inhibits the reaction [the compound results in increased phosphorylation of AKT3 protein] (PMID 26046303)
- PTEN protein promotes the reaction [10-DEBC hydrochloride inhibits the reaction [the compound results in increased phosphorylation of AKT3 protein]] (PMID 26046303)
- Quercetin inhibits the reaction [the compound results in decreased phosphorylation of AKT3 protein] (PMID 37460789)
- Sirolimus inhibits the reaction [the compound results in increased phosphorylation of AKT3 protein] (PMID 26046303)
- Plant Extracts inhibits the reaction [the compound results in decreased expression of ALB protein] (PMID 25022247)
- [sodium arsenite co-treated with the compound co-treated with lead acetate co-treated with Mercuric Chloride co-treated with chromium trioxide co-treated with nickel chloride co-treated with manganese chloride co-treated with ferric chloride] results in decreased expression of ALB protein (PMID 17657459)
- Sodium Selenite inhibits the reaction [the compound results in decreased expression of ALB protein] (PMID 24954678)
- [the compound results in increased abundance of Cadmium] which results in increased expression of ALDH1A7 mRNA (PMID 39012411)

Compound: Cadmium Chloride (MeSH D019256)
